Acetylcholinesterase (AchE) Inhibition leads to Synaptic dysfunction
Key event relationship 3064, AOP-Wiki
Upstream event: Acetylcholinesterase (AchE) Inhibition
Downstream event: Synaptic dysfunction

Part of:
- Neuron defect induced early behavioral change (AOP 471)